Organism: Homo sapiens
Source: DisGeNet, disease

Members (28):
1. ACHE, APOD, APP, BCL2, CAMKMT, GRIA1, HMOX1, HTR1A, HTR7, IL1B, IL1RN, KL, MAPT, MECP2, MICU1, NF1, PDE1B, PNOC, POR, PSEN1, RNF135, SIGMAR1, SLC17A6, SLC17A7, SYP, TH, TRH, VEGFA

Category: Learning Disturbance